MNXR185106: reaction in the MetaNetX namespace

Reaction: bacteriochlorophyllide g (MNXM1100386) + H2O (WATER) = 3-deacetyl-3-(1-hydroxyethyl)-bacteriochlorophyllide g (MNXM1100717)
Not balanced or not checked.

The same reaction in each source database:
- ModelSEED rxn43361: 3 H+ + 3-deacetyl-3-(1-hydroxyethyl)-bacteriochlorophyllide g = H2O + bacteriochlorophyllide g
